Caption: Future directions of herbicide-resistant (HR) crops in sustainable weed management. This illustration depicts prospective advancements in HR crop development with an emphasis on sustainability. The schematic highlights cereal crops alongside emerging herbicide technologies, illustrating the shift towards lower-risk and shorter-residual herbicides, such as flazasulfuron and indaziflam, which function through novel modes of action (MOAs). The figure also outlines the biochemical pathway of hydroxyphenylpyruvate dioxygenase (HPPD)-inhibiting herbicides and shows how these innovations can be integrated with complementary agronomic traits, including pest resistance, enhanced water use efficiency, and tolerance to abiotic stress, to promote agricultural sustainability
Paper: Evolution and Future Directions in Herbicide-Resistant Crop Development and Weed Management. Xiaodong Hou, et al. Rice (N Y). 2025;18(NA). PMC12748463, F3
Pathway figure: Future directions of herbicide-resistant (HR) crops in sustainable weed management
